MNXR204418: reaction in the MetaNetX namespace

Reaction: CDP-choline + diglyceride = CMP + Phosphatidylcholine
Not balanced or not checked.

The same reaction in each source database:
- VMH CEPTC: CDPcholine + diglyceride => h + CMP + Phosphatidylcholine
